PRS regulon
Arabidopsis thaliana, ATRM (Arabidopsis Transcriptional Regulatory Map)

Regulator gene: AT2G28610, Homeodomain-like superfamily protein

Repressed targets (1):
- YAB3 (AT4G00180), Plant-specific transcription factor YABBY family protein: PMID 19704613, 17351053
